One subsystem of iEcE24377_1341, a genome-scale metabolic model of Escherichia coli O139:H28 str. E24377A: 1 reaction and 5 genes.

- H+ [periplasm] + Salmochelin-S4-Fe-III [extracellular space] => H+ [cytosol] + Salmochelin-S4-Fe-III [periplasm]. Salmochelin S4 Fe III transport via ton system extracellular, encoded by (fepA or cirA) and (tonB and exbD and exbB). MetaNetX MNXR104258.

Subsystem: Transport Outer Membrane